Organism: not recorded
EC: 2.6.1.93

## Reactions catalysed
6'-Dehydro-6'-oxoparomamine + L-Glutamic acid <=> Neamine + Oxoglutaric acid
6'''-Deamino-6'''-oxoneomycin C + L-Glutamic acid <=> Neomycin C + Oxoglutaric acid

Enzyme or complex: Neamine transaminase NeoN (neoN, UniProt A0A1D8G9U9)